CCR4: innate immunity interactions
Curated in InnateDB. Organism: Homo sapiens.

- CCL17 interacts with CCR4 (physical association). experimental interaction detection, PMID 10498628; biochemical, PMID 9169480; biochemical, PMID 9430724; experimental interaction detection, PMID 9169459; experimental interaction detection, PMID 10488147; saturation binding, lymphocyte, chronic myeloid leukemia cell line, PMID 9169480
- CCL22 interacts with CCR4 (physical association). biochemical, PMID 9430724; saturation binding, PMID 9430724